Olfr322 (MGI:MGI:3030156)
GO-CAM causal activity model. Organism: Mus musculus.

Annotated activities:
- Or2w3 acts causally upstream of or within G protein-coupled receptor signaling pathway [PMID 14611657]
- Or2w3 acts causally upstream of or within sensory perception of smell [PMID 14611657]
- Or2w3 has olfactory receptor activity [PMID 14611657]
Other statements:
- Or2w3 (located in membrane) [PMID 14611657]